beta-Alanine Metabolism (SMP0002307, PW002381)

Organism: Saccharomyces cerevisiae
Category: Metabolite Pathway / Metabolic

Reactions:
1. Water + L-Methionine + Adenosine triphosphate => Pyrophosphate + Phosphate + S-Adenosylmethionine; catalyst: S-adenosylmethionine synthetase (SAM1, SAM2); EC 2.5.1.6
2. Ornithine + Hydrogen Ion => Carbon dioxide + Putrescine; catalyst: ornithine decarboxylase (SPE1); EC 4.1.1.17
3. Hydrogen Ion + S-Adenosylmethionine => S-Adenosylmethioninamine + Carbon dioxide; catalyst: S-adenosylmethionine decarboxylase (SPE2); EC 4.1.1.50
4. Putrescine + S-Adenosylmethioninamine => Hydrogen Ion + 5'-Methylthioadenosine + Spermidine; catalyst: spermidine synthase (SPE3); EC 2.5.1.16; in Cytosol
5. Spermidine + S-Adenosylmethioninamine => Hydrogen Ion + 5'-Methylthioadenosine + Spermine; catalyst: Spermine Synthase (SPE4); EC 2.5.1.22; in Cytosol
6. Water + Spermine + Oxygen => Hydrogen peroxide + 3-Aminopropanal + Spermidine; catalyst: Polyamine oxidase (FMS1); EC 1.5.3.17
7. NADP + 3-Aminopropanal + Water => β-Alanine + Hydrogen Ion + NADPH; catalyst: Aldehyde dehydrogenase [NAD(P)+] 2 (ALD3); EC 1.2.1.3; in Cytosol
8. Adenosine triphosphate + β-Alanine + (R)-pantoate => Adenosine monophosphate + Pantothenic acid + Hydrogen Ion + Pyrophosphate; catalyst: pantoate β-alanine ligase (PAN6); EC 6.3.2.1; in Cytosol
9. Adenosine triphosphate + Pantothenic acid => Adenosine diphosphate + Hydrogen Ion + D-4'-Phosphopantothenate; catalyst: pantothenate kinase (CAB1); EC 2.7.1.33; in Cytosol
10. L-Cysteine + Cytidine triphosphate + D-4'-Phosphopantothenate => Hydrogen Ion + Pyrophosphate + 4'-Phosphopantothenoylcysteine + Cytidine monophosphate; catalyst: phosphopantothenate-cysteine ligase (CAB2); EC 6.3.2.5; in Cytosol
11. Hydrogen Ion + 4'-Phosphopantothenoylcysteine => 4'-phosphopantetheine + Carbon dioxide; catalyst: phosphopantothenoylcysteine decarboxylase (CAB3, VHS3, SIS2)
12. 4'-phosphopantetheine + Adenosine triphosphate + Hydrogen Ion => Pyrophosphate + Dephospho-CoA; catalyst: pantetheine-phosphate adenylyltransferase (CAB4); EC 2.7.7.3; in Cytosol
13. Adenosine triphosphate + Dephospho-CoA => Adenosine diphosphate + Coenzyme A + Hydrogen Ion; catalyst: dephospho-CoA kinase (CAB5); EC 2.7.1.24; in Cytosol

Linked pathways:
Endocytosis

Proteins:
S-adenosylmethionine synthetase (SAM1, P10659); Phosphopantothenoylcysteine decarboxylase subunit SIS2 (SIS2, P36024); phosphopantothenate-cysteine ligase (CAB2, P40506); pantothenate kinase (CAB1, Q04430); Phosphopantothenoylcysteine decarboxylase subunit VHS3 (VHS3, Q08438); Coenzyme A biosynthesis protein 3 (CAB3, P36076); Spermine Synthase (SPE4, Q12455); S-AdenosylMethionine requiring (SAM2, P19358); pantoate β-alanine ligase (PAN6, P40459); Aldehyde dehydrogenase [NAD(P)+] 2 (ALD3, P54114); dephospho-CoA kinase (CAB5, Q03941); pantetheine-phosphate adenylyltransferase (CAB4, P53332); S-adenosylmethionine decarboxylase (SPE2, P21182); spermidine synthase (SPE3, Q12074); ornithine decarboxylase (SPE1, P08432); Polyamine oxidase (FMS1, P50264)

Metabolites:
(R)-pantoate; 3-Aminopropanal; 4'-Phosphopantothenoylcysteine; 4'-phosphopantetheine; 5'-Methylthioadenosine; Adenosine diphosphate; Adenosine monophosphate; Adenosine triphosphate; Carbon dioxide; Coenzyme A; Cytidine monophosphate; Cytidine triphosphate; D-4'-Phosphopantothenate; Dephospho-CoA; Hydrogen Ion; Hydrogen peroxide; L-Cysteine; L-Methionine; NADP; NADPH; Ornithine; Oxygen; Pantothenic acid; Phosphate; Putrescine; Pyrophosphate; S-Adenosylmethioninamine; S-Adenosylmethionine; Spermidine; Spermine; Water; β-Alanine

Summary:
The synthesis of beta-alanine starts with the biosynthesis of S-adenosylmethionine (SAM) from methionine. SAM is then used to synthesized S-adenosylmethionineamine which then reacts with putrescine through a spermidine synthase resulting in the release of 5'-methylthioadenosine and spermidine. The latter compound reacts with S-adenosylmethioninamine through spermine synthase resulting in the release of spermine and 5'-methylthioadenosine. Spermine reacts with water and oxygen through a polyamine oxidase resulting in the release of hydrogen peroxide, spermidine, and 3-aminopropanal. The latter compound reacts with an aldehyde dehydrogenase resulting in the release of beta-alanine. The degradation of beta-alanine leads to the production of coenzyme A which reacts with (R)-pantoate through an ATP-driven pantoate-beta-alanine ligase resulting in the release of pantothenic acid. The latter compound is then phosphorylated through a pantothenate kinase resulting in the release of D-4'-phosphopantothenate. This compound then reacts with L-cysteine and cytidine triphosphate through a phosphopantothenate cysteine ligase resulting in the release of cytidine monophosphate and 4'-phosphopantothenoylcysteine. The latter compound is then decarboxylated through a phosphopantothenoylcysteine decarboxylase resulting in the release of carbon dioxide and 4'-phosphopantethiene. The latter compound is then converted into dephospho-CoA through a pantetheine phosphate adenyltransferase. Dephospho-CoA is finally phosphorylated by a dephospho-CoA kinase resulting in the production of coenzyme A.

References:
PMID 9409150, PMID 7929015, PMID 9073064, PMID 11856338, PMID 19266201, PMID 11154694, PMID 8660467, PMID 14617780, PMID 9169872, PMID 3038869, PMID 8154185, PMID 8196765, PMID 9169875